DVL1
Organism: Homo sapiens

Complexes listed under this subunit:
- DVL1 x8 [PDB; PDB:6lca]
- DVL1, FRAT1 [KEGG-MEDICUS]
- DVL1, FRAT2 [KEGG-MEDICUS]
- DVL1 x4, KLHL12 x4 [PDB; PDB:6ttk]
- DVL1-PI4K2A complex: DVL1, PI4K2A [CORUM; PMID 19561074]
- Ryk-Dvl1 complex: DVL1, DVL2, RYK, DVL3 [Compleat; PMID 15454084]
- Ccd1-Dvl2 complex: DVL1, DVL2, DIXDC1, DVL3 [Compleat; PMID 15262978]
- DVL1-PIP5K1B-PI4K2A complex: DVL1, PIP5K1B, PI4K2A [CORUM; PMID 19561074]
- Ternary complex (CCD1, Dvl, Rac): DVL1, DVL2, AKT1, AKT2, DIXDC1, DVL3, AKT3 [Compleat; PMID 15262978]